A human signalling or metabolic network element (an asterisk marks a variant)

Definition
GCM2 // PTH*

Steps
(1) GCM2 has lost its interaction with PTH*.

Variants
5741v1 (PTH*)  PTH mutation

Genes
GCM2; glial cells missing homolog 2 (GeneID 9247)
PTH; parathyroid hormone (GeneID 5741)

Name of this network: Mutation-inactivated PTH to degradation
KEGG network element N00296, Homo sapiens
Type: Variant

Network maps
CaSR-PTH signaling (nt06318)

Diseases
Hypoparathyroidism (H01862)

References
Sunthornthepvarakul T et al. A novel mutation of the signal peptide of the preproparathyroid hormone gene associated with autosomal recessive familial isolated hypoparathyroidism. J Clin Endocrinol Metab 84:3792-6 (1999) doi:10.1210/jcem.84.10.6070
Arnold A et al. Mutation of the signal peptide-encoding region of the preproparathyroid hormone gene in familial isolated hypoparathyroidism. J Clin Invest 86:1084-7 (1990) PMID:2212001
